Relations of Homo sapiens ST8SIA6-AS1 in Comparative Toxicogenomics Database, through Pathway Commons

ST8SIA6-AS1 is affected by all-trans-retinoic acid [PMID 23830798]; temozolomide [PMID 31758290]; valproic acid [PMID 25979313, 28001369].